Glycerol fermentation in Escherichia coli (strain K12)

Class: Polyol metabolism

Sub-pathway: glycerone phosphate from glycerol (oxidative route)
Step 1 of 2: Glycerol dehydrogenase, gene gldA (b3945), UniProt P0A9S5, EC 1.1.1.6, 1.1.1.75
  glycerol + NAD(+) = dihydroxyacetone + NADH + H(+) [RHEA:13769] PMID:18179582, PMID:3920199, PMID:40950, PMID:6365902, PMID:8132480
  hydroxyacetone + NADH + H(+) = (S)-propane-1,2-diol + NAD(+) [RHEA:28667] PMID:18179582, PMID:3920199, PMID:40950, PMID:6365902
  (R)-1-aminopropan-2-ol + NAD(+) = aminoacetone + NADH + H(+) [RHEA:16517] PMID:3920199, PMID:4385233, PMID:6365902
  Cofactors: Zn(2+)
  Regulation: Glycerol dehydrogenation is highly activated by NH(4+), K(+) or Rb(+), but strongly inhibited by Cu(2+), Ca(2+), the thiol reagent N-ethylmalemide, and the chelating agents 8-hydroxyquinoline and 1,10-phenanthroline (PubMed:40950). 1-amino-2-propanol oxidation by the homooctameric form is strongly inhibited by numerous divalent transition metal ions, p-mercuribenzoate and dithiodipyridine (PubMed:6365902).
  Function: Catalyzes the NAD-dependent oxidation of glycerol to dihydroxyacetone (glycerone) (PubMed:18179582, PubMed:3920199, PubMed:40950, PubMed:6365902, PubMed:8132480). Allows microorganisms to utilize glycerol as a source of carbon under anaerobic conditions (PubMed:18632294). In E.coli, an important role of GldA is also likely to regulate the intracellular level of dihydroxyacetone by catalyzing the reverse reaction, i.e. the conversion of dihydroxyacetone into glycerol (PubMed:18179582). Possesses a broad substrate specificity, since it is also able to oxidize 1,2-propanediol and several of its analogs, DL-2,3-butanediol and D-1-amino-2-propanol, and to reduce dihydroxyacetone, hydroxyacetone, glycolaldehyde and methylglyoxal into glycerol, 1,2-propanediol, ethylene glycol and lactaldehyde, respectively (PubMed:18179582, PubMed:3920199, PubMed:40950, PubMed:4385233, PubMed:6365902).
